MNXR106264: Mitochondrial Carrier (MC)

Reaction: PMF [side 1] + citrate [side 1] + oxalate [side 2] = PMF [side 2] + citrate [side 2] + oxalate [side 1]
Mass and charge balanced. Transport between compartments.
Compounds:
- PMF (MNXM01; mnx:PMF), H, charge 1, SMILES [H+]
- citrate (MNXM1107752; chebi:16947), C6H5O7, charge -3, SMILES O=C([O-])CC(O)(CC(=O)[O-])C(=O)[O-]
- oxalate (MNXM291; chebi:30623), C2O4, charge -2, SMILES O=C([O-])C(=O)[O-]
EC numbers: 2.A.29.7.2

The same reaction in each source database:
- BiGG r2384 (Mitochondrial Carrier (MC)): Oxalate [cytosol] + Citrate [mitochondrion] + H+ [mitochondrion] = Citrate [cytosol] + H+ [cytosol] + Oxalate [mitochondrion]
- VMH r2384: h [cytosol] + Citrate [cytosol] + oxalate(2-) [mitochondrion] => h [mitochondrion] + Citrate [mitochondrion] + oxalate(2-) [cytosol]
